MDGA2
Type: protein
Organism: Homo sapiens
Identifier: Q7Z553
Protein name: MAM domain-containing glycosylphosphatidylinositol anchor protein 2

Targets:
MDGA2 down-regulates Proliferation (phenotype) (indirect). PMID 26206665
MDGA2 stabilizes DMAP1 by binding. PMID 26206665
MDGA2 increases the expression of CDKN1A by transcriptional regulation (indirect). PMID 26206665
MDGA2 increases the expression of TP53 by transcriptional regulation (indirect). PMID 26206665